Organism: Mus musculus

Ligands in cell-cell communication lists:
1. Arf1 (ADP-ribosylation factor 1): listed by Baccin 2020, Cain 2020, Ding 2016, LIANA mouse consensus, OmniPath ligrecextra, Skelly 2018; membrane ligand; curators' verdict: not expressed; PMID 12799371
2. Gzmb (Granzyme B(G,H)): listed by Baccin 2020, Cain 2020, ConnectomeDB2025, OmniPath ligrecextra; inferred from the human pair; other ligand; curators' verdict: not expressed; PMID 11665980
3. Cela3b (Chymotrypsin-like elastase family member 3B): listed by Cain 2020, OmniPath ligrecextra
4. Hspg2 (Basement membrane-specific heparan sulfate proteoglycan core protein): listed by Cain 2020, Skelly 2018
5. A2A9U8: listed by OmniPath ligrecextra
6. Acetylcholine: listed by MEBOCOST; metabolite receptor; PMID 30157420
7. Ach (made or released through Chat+Slc18a3): listed by NeuronChatDB; Neurotransmitter
8. Agt (Angiotensinogen): listed by NicheNet v1; predicted
9. Avp (Vasopressin-neurophysin 2-copeptin): listed by NicheNet v1; predicted
10. Cck (Cholecystokinin): listed by NicheNet v1; predicted
11. E9PZ16: listed by OmniPath ligrecextra
12. Edn1 (Endothelin-1): listed by NicheNet v1; predicted
13. Edn2 (Endothelin-2): listed by NicheNet v1; predicted
14. Edn3 (Endothelin-3): listed by NicheNet v1; predicted
15. F2 (Prothrombin): listed by NicheNet v1; predicted
16. Gast (Gastrin): listed by NicheNet v1; predicted
17. Gcg (Pro-glucagon): listed by NicheNet v1; predicted
18. Ghrl (Appetite-regulating hormone): listed by NicheNet v1; predicted
19. Gnrh1 (Progonadoliberin-1): listed by NicheNet v1; predicted
20. Grp (Gastrin-releasing peptide): listed by NicheNet v1; predicted
21. Hcrt (Hypocretin neuropeptide precursor): listed by NicheNet v1; predicted
22. Nmb (Neuromedin-B): listed by NicheNet v1; predicted
23. Npff (Pro-FMRFamide-related neuropeptide FF): listed by NicheNet v1; predicted
24. Nts (Neurotensin/neuromedin N): listed by NicheNet v1; predicted
25. Oxt (Oxytocin-neurophysin 1): listed by NicheNet v1; predicted
26. Pmch (Pro-MCH): listed by NicheNet v1; predicted
27. Prok1 (Prokineticin-1): listed by NicheNet v1; predicted
28. Qrfp (Orexigenic neuropeptide QRFP): listed by NicheNet v1; predicted
29. Saa1 (Serum amyloid A-1 protein): listed by NicheNet v1; predicted
30. Slc10a4+Chat: listed by CellChatDB v2; Ach signalling; non-protein signaling; PMID 33674322, 25176177
31. Slc18a3+Chat: listed by CellChatDB v2; Ach signalling; non-protein signaling; PMID 33674322, 25176177
32. Slc5a7+Chat: listed by CellChatDB v2; Ach signalling; non-protein signaling; PMID 33674322, 25176177
33. Trh (Pro-thyrotropin-releasing hormone): listed by NicheNet v1; predicted
34. Uts2 (Urotensin-2): listed by NicheNet v1; predicted
35. Uts2b (Urotensin-2B): listed by NicheNet v1; predicted
36. Xcl1 (Lymphotactin): listed by NicheNet v1; predicted

Receptor: Chrm3
Protein name: Muscarinic acetylcholine receptor M3